Pathway figure: Detection of influenza A virus infection by pattern recognition receptors (PRRs) and NLRP3 inflammasome
Paper: Roles and Mechanisms of NLRP3 in Influenza Viral Infection. Junling Niu, et al. Viruses. 2023 Jun;15(6). PMC10304648, F1
Automatic matches of the figure's words to Homo sapiens gene names (unchecked): TLR7, NLRP3, TLR3, IRF7, HP, IRF3, RIGI, MAVS

Caption: The detection of influenza A virus infection by pattern recognition receptors (PRRs) and NLRP3 inflammasome. Influenza A virus (IAV) infection can be detected by various host sensors that recognize distinct features associated with the infection. Following endocytosis-mediated virus entry, viral ribonucleoproteins (vRNPs) are released into the nucleus for transcription and replication. ssRNA is recognized by TLR7 in the acidified endosomes, and TLR7 signaling triggers the expression of nuclear factor-κB (NF-κB)-dependent pro-IL-1β, pro-IL-18, and other pro-inflammatory cytokines, along with the IRF7 phosphorylation-dependent generation of type I interferons (IFNs). Infected cells are phagocytosed, allowing for double-stranded RNA (dsRNA) recognition by Toll-like receptor 3 (TLR3), which results in the expression of NF-κB-dependent pro-IL-1β, pro-IL-18, and other pro-inflammatory cytokines, as well as type I interferons (IFNs) downstream of IFN-regulatory factor 3 (IRF3). The viral RNA in the cytosol is detected by retinoic acid-inducible gene-I (RIG-I), which activates mitochondrial antiviral signaling protein (MAVS) and induces type I IFNs. Matrix 2 (M2) ion channel activity in the Golgi apparatus stimulates the formation of the NACHT, LRR and PYD domains-containing protein 3 (NLRP3) inflammasome, leading to caspase 1 activation, gasdermin D (GSDMD) cleavage, and the release of cytokines IL-1β and IL-18 via GSDMD N-terminal-formed pores. PB1-F2 fibrils accumulate in the phagosome, which results in the activation of NLRP3 and the release of IL-1β and IL-18. The bacterial strain B. pseudolongum NjM1 produces acetate, which enhances viral RNA-triggered MAVS aggregation through GPR43 and NLRP3; such elevated MAVS aggregation promotes subsequent IRF3 activation and IFN-I production. To evade immune responses, the IAV protein PB1-F2 suppresses NLRP3 inflammasome activation by inducing mitochondrial fragmentation and mitophagy, and NS1 inhibits NLRP3 inflammasome activation and blocks the RIG-I signaling pathway. ER, endoplasmic reticulum; GPR43, G-protein-coupled receptor 43; IL, interleukin
